AQP1: innate immunity interactions
Curated in InnateDB. Organism: Homo sapiens.

- AQP1 interacts with CCDC136 (physical association). two hybrid, PMID 25416956
- AQP1 interacts with CCDC36 (physical association). two hybrid, PMID 25416956
- AQP1 interacts with CCDC57 (physical association). two hybrid, PMID 25416956
- AQP1 interacts with CEP44 (physical association). two hybrid, PMID 25416956
- AQP1 interacts with CRTAC1 (physical association). two hybrid, PMID 25416956
- AQP1 interacts with CSRNP1 (physical association). two hybrid, PMID 25416956
- AQP1 interacts with FOS (physical association). two hybrid, PMID 25416956
- AQP1 interacts with FSD2 (physical association). two hybrid, PMID 25416956
- AQP1 interacts with IKZF2 (physical association). two hybrid, PMID 25416956
- AQP1 interacts with IKZF3 (physical association). two hybrid, PMID 25416956
- AQP1 interacts with KCTD9 (physical association). two hybrid, PMID 25416956
- AQP1 interacts with KIAA1958 (physical association). two hybrid, PMID 25416956
- AQP1 interacts with KRT31 (physical association). two hybrid, PMID 25416956
- AQP1 interacts with KRT33B (physical association). two hybrid, PMID 25416956
- AQP1 interacts with KRT40 (physical association). two hybrid, PMID 25416956
- AQP1 interacts with KRTAP10-3 (physical association). two hybrid, PMID 25416956
- AQP1 interacts with KRTAP10-7 (physical association). two hybrid, PMID 25416956
- AQP1 interacts with KRTAP4-2 (physical association). two hybrid, PMID 25416956
- AQP1 interacts with KRTAP9-2 (physical association). two hybrid, PMID 25416956
- AQP1 interacts with MID2 (physical association). two hybrid, PMID 25416956
- AQP1 interacts with MTUS2 (physical association). two hybrid, PMID 25416956
- AQP1 interacts with NBPF22P (physical association). two hybrid, PMID 25416956
- AQP1 interacts with RGS17 (physical association). two hybrid, PMID 25416956
- AQP1 interacts with RGS20 (physical association). two hybrid, PMID 25416956
- AQP1 interacts with RIMBP3 (physical association). two hybrid, PMID 25416956
- AQP1 interacts with SIAH1 (physical association). two hybrid, PMID 25416956
- AQP1 interacts with SPRY2 (physical association). two hybrid, PMID 25416956
- AQP1 interacts with TCF4 (physical association). two hybrid, PMID 25416956
- AQP1 interacts with TNK2 (physical association). two hybrid, PMID 25416956
- AQP1 interacts with TRAF1 (physical association). two hybrid, PMID 25416956
- AQP1 interacts with TRAF2 (physical association). two hybrid, PMID 25416956
- AQP1 interacts with TRIM23 (physical association). two hybrid, PMID 25416956
- AQP1 interacts with TRIP6 (physical association). two hybrid, PMID 25416956